Acetylcholine Promotes Ca2+and NO-Oscillations in Adipocytes
Acetylcholine Promotes Ca2+and NO-Oscillations in Adipocytes Implicating Ca2+→NO→cGMP→cADP-ribose→Ca2+ Positive Feedback Loop - Modulatory Effects of Norepinephrine and Atrial Natriuretic Peptide. Egor A. Turovsky, et al. PLoS One. 2013;8(5):e63483. PMC3656004, F10

Dashed blue numbered arrows indicate various PFLs operating in the system. Modulating axes, activating PKB and PKG are also presented. For details see the text.
